A KEGG ortholog group

Functional classification
* KEGG Orthology (KO) > Brite Hierarchies > Protein families: genetic information processing > Membrane trafficking
* Membrane trafficking > Endocytosis > Clathrin-mediated endocytosis > Low-density lipoprotein receptor (LDLR) family proteins

This ortholog is low-density lipoprotein receptor-related protein 1B.
KEGG ortholog K20049
Symbol: LRP1B

Genes in model organisms
* Homo sapiens (human): LRP1B
* Mus musculus (house mouse): Lrp1b
* Rattus norvegicus (rat): Lrp1b
* Danio rerio (zebrafish): lrp1bb, lrp1ba

Cross-references
* GO: 0005041

References
* Prazeres H et al. Chromosomal, epigenetic and microRNA-mediated inactivation of LRP1B, a modulator of the extracellular environment of thyroid cancer cells. Oncogene 30:1302-17 (2011) doi:10.1038/onc.2010.512
